emetine biosynthesis

Organisms with evidence: Carapichea ipecacuanha, Alangium lamarckii
Source: PlantCyc 17.0

Steps:
1. dopamine + secologanin => H2O + deacetylisoipecoside (EC 3.5.99.h; 4.3.3.3-RXN)
   enzyme: deacetylisoipecoside synthase [Alangium lamarckii], gene not recorded
2. S-adenosyl-L-methionine + deacetylisoipecoside => 6-O-methyl-N-deacetylisoipecoside + S-adenosyl-L-homocysteine + H+ (EC 2.1.1; RXN-13790)
   enzyme: deacetylisoipecoside 6-O-methyltransferase [Carapichea ipecacuanha], encoded by IpeOMT1; located in cytosol
3. 6-O-methyl-N-deacetylisoipecoside + H2O => 6-O-methyl-N-deacetylisoipecoside aglycon + D-glucopyranose (EC 3.2.1.220; RXN-13791)
   enzyme: 6-O-methyl-deacetylisoipecoside beta-glucosidase [Carapichea ipecacuanha], encoded by IpeGlu1; inhibited by Cu2+
4. S-adenosyl-L-methionine + 6-O-methyl-N-deacetylisoipecoside aglycon => 6,7-O,O-dimethyl-N-deacetylisoipecoside aglycon + S-adenosyl-L-homocysteine + H+ (EC 2.1.1; RXN-13792)
   enzyme: 6-O-methyldeacetylisoipecoside aglycon 7-O-methyltransferase [Carapichea ipecacuanha], encoded by IpeOMT3; located in cytosol
5. 6,7-O,O-dimethyl-N-deacetylisoipecoside aglycon => protoemetine (RXN-13793)
   no enzyme is linked to this step in the database
6. dopamine + protoemetine => 7'-O-demethylcephaeline + H2O (EC 3.5.99; RXN-13794)
   no enzyme is linked to this step in the database
7. S-adenosyl-L-methionine + 7'-O-demethylcephaeline => cephaeline + S-adenosyl-L-homocysteine + H+ (EC 2.1.1; RXN-13795)
   enzyme: 7'-O-demethylcephaeline 7'-O-methyltransferase [Carapichea ipecacuanha], encoded by CiOMT1; inhibited by Mn2+, Zn2+, Ni2+, Co2+
   enzyme: 7'-O-demethylcephaeline 7'-O-methyltransferase [Carapichea ipecacuanha], encoded by IpeOMT2; located in cytosol
8. S-adenosyl-L-methionine + cephaeline => emetine + S-adenosyl-L-homocysteine + H+ (EC 2.1.1; RXN-13796)
   enzyme: cephaeline O-methyltransferase [Carapichea ipecacuanha], encoded by CiOMT1
   enzyme: cephaeline 6'-O-methyltransferase [Carapichea ipecacuanha], encoded by IpeOMT1; located in cytosol

Genes (5): IpeOMT1, IpeGlu1, IpeOMT3, CiOMT1, IpeOMT2

Identifier: PWY-7135
Pathway class: Alkaloid Biosynthesis
Linked pathways: secologanin -> secologanin and strictosidine biosynthesis
Expected taxonomic range: asterids
References: PMID 20061395, 18927081

Summary:
Emetine and cephaeline, known as ipecac alkaloids, belong to monoterpenoid-isoquinoline alkaloids. They are normally found in root extracts of Psychotria ipecacuanha, a medicinal plant native to South and Central America. Both emetine and cephaeline exhibit pharmacological activities, and were used as an emetic after poisoning, an expectorant in treating cough and asthma, and an amebicide in treating amoebic dysentery (Drugstore museum). Emetine was also shown to be apoptosis-inducing [PMID 17912675, 17671728], thus a potential candidate in treating cancers. The biosynthesis pathway of emetine was proposed based on the integration of kinetic properties of the recently cloned three methyltransferases [PMID 20061395] and one beta-glucosidase [PMID 18927081]. No data is available on the in vivo role(s) of any of the cloned enzymes. The pathway starts from the condensation of dopamine and secologanin. The condensation yields two epimers, the (S)-deacetylisoipecoside and the (R)-deacetylipecoside. The (S)-epimer is further converted to ipecac alkaloids such as cephaeline and epemine (depicted here), whereas the (R)-epimer gives rise to alkaloidal glucosides such as ipecoside and alangiside [PMID 20061395].
